iCHOv1_DG44: Reactions with no subsystem
Organism: Cricetulus griseus
69 reactions and 10 genes.

- 2 Reduced glutathione + 3 Hydrogen peroxide => Oxidized glutathione + 4 H2O + O2 in the cytosol. Glutathione peroxidase and catalase, encoded by Gpx2 or Gpx1 or Gpx4 or Gpx7 or Cat.
- 2 Reduced glutathione + 3 Hydrogen peroxide => Oxidized glutathione + 4 H2O + O2 in the mitochondria. Glutathione peroxidase, mitochondria, encoded by Gpx4.
- Hydrogen peroxide + Methanol => Formaldehyde + 2 H2O in the lysosome. Peroxidase (multiple substrates) (EC 1.11.1.7, 1.11.1.21, 1.11.1.6), no gene assigned. Rhea 30691, 30692; KEGG R00602; MetaNetX MNXR103159.
- Kinetensin; Ile-Ala-Arg-Arg-His-Pro-Tyr-Phe-Leu + 2 H2O <=> Kinetensin 1-7 + L-Leucine + L-Phenylalanine in the extracellular space. Chymase, encoded by LOC100767563 or Cpa3. MetaNetX MNXR103643.
- Apelin-13 + H2O <=> Apelin (1-12) + L-Phenylalanine in the extracellular space. RE0938, no gene assigned. MetaNetX MNXR103494.
- Chloride + Hydrogen peroxide + H+ <=> Hypochlorous acid + H2O in the extracellular space. RE2513 (EC 1.11.2.2), encoded by Mpo. Rhea 28221, 28220; KEGG R09564; MetaNetX MNXR103687.
- Hypochlorous acid + H+ + Nitrite <=> Nitryl chloride + H2O in the extracellular space. Peroxidase, no gene assigned. MetaNetX MNXR103688.
- Gama-CEHC-glucuronide + H2O <=> Gama-carboxyethyl-hydroxychroman + D-Glucuronate + H+ in the extracellular space. Beta-Glucuronidase, encoded by Kl. MetaNetX MNXR103697.
- Alpha-CEHC-glucuronide + H2O <=> 3'-carboxy-alpha-chromanol + D-Glucuronate + H+ in the extracellular space. Beta-Glucuronidase, encoded by Kl. MetaNetX MNXR143342.
- H+ + Nicotinamide adenine dinucleotide phosphate - reduced + Ubiquinone-10 => Nicotinamide adenine dinucleotide phosphate + Ubiquinol-10 in the cytosol. Thioredoxin (ubiquinone 10) reductase (NADPH), encoded by Txnrd1. MetaNetX MNXR104922.
- H+ + Nicotinamide adenine dinucleotide - reduced + Ubiquinone-10 => Nicotinamide adenine dinucleotide + Ubiquinol-10 in the cytosol. Thioredoxin (ubiquinone 10) reductase (NADH), encoded by Txnrd1. MetaNetX MNXR104923.
- Uroporphyrinogen I(8-) + 4 H+ <=> 4 CO2 + Coproporphyrinogen I in the extracellular space. Uroporphyrinogen I carboxy-lyase Porphyrin and chlorophyll metabolism EC:4.1.1.37, no gene assigned. MetaNetX MNXR105381.
- CO2 + Pyruvate => H+ + Oxaloacetate in the mitochondria. Oxaloacetate decarboxylase, no gene assigned.
- Citrate <=> Acetate + Oxaloacetate in the mitochondria. Citrate oxaloacetate-lyase ((pro-3S)-CH2COO- -->acetate) Citrate cycle (TCA cycle) EC:4.1.3.6, no gene assigned. Rhea 10763, 10762; KEGG R00362; MetaNetX MNXR96731.
- Rtotal c + ATP + Coenzyme A => Rtotalcoa c + AMP + Diphosphate in the cytosol. R group phosphotase 1, no gene assigned. MetaNetX MNXR138817.
- R total 2 position + ATP + Coenzyme A => Rtotal2coa c + AMP + Diphosphate in the cytosol. R group phosphotase 2, no gene assigned. MetaNetX MNXR138817.
- R total 3 position + ATP + Coenzyme A => Rtotal3coa c + AMP + Diphosphate in the cytosol. R group phosphotase 3, no gene assigned. MetaNetX MNXR138817.
- Dihydroxyacetone phosphate + H2O <=> Dihydroxyacetone + Phosphate in the extracellular space. Glycerone phosphate phosphohydrolase (alkaline optimum) EC:3.1.3.1 (EC 3.1.3.2), no gene assigned. Rhea 51731, 51728; KEGG R01010; MetaNetX MNXR95764.
- Citrate <=> Cis-aconitate(3-); (1Z)-prop-1-ene-1,2,3-tricarboxylat + H2O in the mitochondria. Citrate hydro-lyase Citrate cycle (TCA cycle) / Glyoxylate and dicarboxylate metabolism EC:4.2.1.4, no gene assigned. MetaNetX MNXR105321.
- Isocitrate <=> Cis-aconitate(3-); (1Z)-prop-1-ene-1,2,3-tricarboxylat + H2O in the mitochondria. Isocitrate hydro-lyase Citrate cycle (TCA cycle) / Glyoxylate and dicarboxylate metabolism EC:4.2.1.3, no gene assigned. MetaNetX MNXR105342.
- ATP + H+ + Propionate (n-C3:0) => Propinol adenylate + Diphosphate in the cytosol. Propanoate:CoA ligase (AMP-forming) Propanoate metabolism EC:6.2.1.1 EC:6.2.1.17, no gene assigned. MetaNetX MNXR143445.
- Propinol adenylate + Coenzyme A <=> AMP + 2 H+ + Propanoyl-CoA in the cytosol. Propinol adenylate:CoA ligase (AMP-forming) Propanoate metabolism EC:6.2.1.17 EC:6.2.1.1, no gene assigned. MetaNetX MNXR105315.
- ATP + H+ + Propionate (n-C3:0) => Propinol adenylate + Diphosphate in the mitochondria. Propanoate:CoA ligase (AMP-forming) Propanoate metabolism EC:6.2.1.1 EC:6.2.1.17, no gene assigned. MetaNetX MNXR143445.
- Propinol adenylate + Coenzyme A <=> AMP + 2 H+ + Propanoyl-CoA in the mitochondria. Propinol adenylate:CoA ligase (AMP-forming) Propanoate metabolism EC:6.2.1.17, no gene assigned. MetaNetX MNXR105315.
- L-3-Cyanoalanine + L-Glutamate + H+ <=> Gamma-Glutamyl-3-aminopropiononitrile + CO2 + H2O in the extracellular space. (5-Glutamyl)-peptide:amino-acid 5-glutamyltransferase Cyanoamino acid metabolism EC:2.3.2.2, no gene assigned. MetaNetX MNXR105362.
- (S)-3-Methyl-2-oxopentanoate + H+ + Lipoamide => S-(2-Methylbutanoyl)-dihydrolipoamide + CO2 in the mitochondria. (S)-3-Methyl-2-oxopentanoate:[dihydrolipoyllysine-residue (2-methylpropanoyl)transferase] lipoyllysine 2-oxidoreductase (decarboxylating, acceptor-2-methylpropanoylating) EC:1.2.4.4, no gene assigned. MetaNetX MNXR94911.
- S-(2-Methylbutanoyl)-dihydrolipoamide + Coenzyme A => 2-Methylbutanoyl-CoA + Dihydrolipoamide in the mitochondria. (S)-2-methylbutanoyl-CoA:enzyme N6-(dihydrolipoyl)lysine S-(2-methylbutanoyl)transferase Valine, leucine and isoleucine degradation EC:2.3.1.168, no gene assigned. MetaNetX MNXR97450.
- Lactose-6P + H2O <=> Lactose + Phosphate in the extracellular space. Lactose 6-phosphate galactohydrolase Galactose metabolism EC:3.2.1.23, no gene assigned. MetaNetX MNXR105332.
- H+ + Lipoamide + Pyruvate => S-Acetyldihydrolipoamide + CO2 in the mitochondria. Pyruvate:[dihydrolipoyllysine-residue acetyltransferase]-lipoyllysine 2-oxidoreductase (decarboxylating, acceptor-acetylating) EC:1.2.4.1, no gene assigned. MetaNetX MNXR102427.
- 2-Oxoglutarate + H+ + Lipoamide => S-Succinyldihydrolipoamide + CO2 in the mitochondria. 2-oxoglutarate:[dihydrolipoyllysine-residue succinyltransferase]-lipoyllysine 2-oxidoreductase (decarboxylating, acceptor-succinylating) EC:1.2.4.2, no gene assigned. MetaNetX MNXR95657.
- 3-Methyl-2-oxobutanoate + H+ + Lipoamide => S-(2-Methylpropanoyl)-dihydrolipoamide + CO2 in the mitochondria. 3-methyl-2-oxobutanoate:[dihydrolipoyllysine-residue (2-methylpropanoyl)transferase] lipoyllysine 2-oxidoreductase (decarboxylating, acceptor-2-methylpropanoylating) EC:1.2.4.4, no gene assigned. MetaNetX MNXR94910.
- 4-Methyl-2-oxopentanoate + H+ + Lipoamide => S-(3-Methylbutanoyl)-dihydrolipoamide + CO2 in the mitochondria. 4-methyl-2-oxopentanoate:[dihydrolipoyllysine-residue (2-methylpropanoyl)transferase] lipoyllysine 2-oxidoreductase (decarboxylating, acceptor-2-methylpropanoylating) EC:1.2.4.4, no gene assigned. MetaNetX MNXR95029.
- Isomaltose + H2O <=> 2 D-Glucose in the extracellular space. Isomaltose 6-alpha-D-glucanohydrolase Starch and sucrose metabolism EC:3.2.1.10, no gene assigned. MetaNetX MNXR101625.
- H2O + Trans-Hexadec-2-enoyl-CoA => 3-hydroxyhexadecanoylcoa in the mitochondria. (S)-3-Hydroxyhexadecanoyl-CoA hydro-lyase Fatty acid elongation in mitochondria / Fatty acid metabolism EC:4.2.1.17, no gene assigned. MetaNetX MNXR105372.
- 3,4-Dihydroxymandelaldehyde + H2O + Nicotinamide adenine dinucleotide phosphate <=> 3,4-Dihydroxymandelate + 2 H+ + Nicotinamide adenine dinucleotide phosphate - reduced in the mitochondria. 3,4-Dihydroxymandelaldehyde:NADP+ oxidoreductase Tyrosine metabolism EC:1.2.1.5, no gene assigned. MetaNetX MNXR94841.
- 3-Methoxy-4-hydroxyphenylacetaldehyde + H2O + Nicotinamide adenine dinucleotide <=> 2 H+ + Homovanillate + Nicotinamide adenine dinucleotide - reduced in the mitochondria. 3-Methoxy-4-hydroxyphenylacetaldehyde:NAD+ oxidoreductase Tyrosine metabolism EC:1.2.1.5, no gene assigned. MetaNetX MNXR94912.
- ATP + Sedoheptulose 7-phosphate => Sedoheptulose 1,7-bisphosphate(4-) + ADP + H+ in the cytosol. ATP:Sedoheptulose 7-phosphate 1-phosphotransferase EC:2.7.1.11, no gene assigned. MetaNetX MNXR105338.
- Sedoheptulose 1,7-bisphosphate(4-) <=> Dihydroxyacetone phosphate + D-Erythrose 4-phosphate in the cytosol. Sedoheptulose 1,7-bisphosphate D-glyceraldehyde-3-phosphate-lyase Carbon fixation EC:4.1.2.13, no gene assigned. MetaNetX MNXR105337.
- Sedoheptulose 7-phosphate + UTP => Sedoheptulose 1,7-bisphosphate(4-) + H+ + UDP in the cytosol. UTP:Sedoheptulose 7-phosphate 1-phosphotransferase EC:2.7.1.11, no gene assigned. MetaNetX MNXR105339.
- Isocitrate + Nicotinamide adenine dinucleotide <=> Oxalatosuccinate(3-) + H+ + Nicotinamide adenine dinucleotide - reduced in the mitochondria. EC:1.1.1.42, no gene assigned. MetaNetX MNXR105341.
- Hydroxidodioxidosulfidosulfate(1-) + H2O => Hydrosulfide + 2 H+ + Sulfate in the cytosol. Spontaneous reaction, no gene assigned. MetaNetX MNXR105387.
- 4-nitrophenyl phosphate(2-) + H2O <=> 4-Nitrophenol + Phosphate in the extracellular space. 4-Nitrophenyl phosphate phosphohydrolase gamma-Hexachlorocyclohexane degradation EC:3.1.3.2 EC:3.1.3.41 EC:3.1.3.1, no gene assigned. MetaNetX MNXR105353.
- 4 H+ + Gamma-linolenoyl-CoA + 2 Malonyl CoA + 2 Nicotinamide adenine dinucleotide phosphate - reduced + 2 O2 => 4 CO2 + 2 Coenzyme A + Dihomo-gamma-linolenyl coenzyme A + 2 H2O + 2 Nicotinamide adenine dinucleotide phosphate in the endoplasmic reticulum. EC:2.3.1.86, no gene assigned. MetaNetX MNXR105476.
- Formaldehyde + Reduced glutathione <=> S-(hydroxymethyl)glutathione(1-) in the cytosol. S-(hydroxymethyl)glutathione synthase Methane metabolism EC:4.4.1.22, no gene assigned. MetaNetX MNXR105462.
- S-(hydroxymethyl)glutathione(1-) + Nicotinamide adenine dinucleotide <=> S-Formylglutathione + H+ + Nicotinamide adenine dinucleotide - reduced in the cytosol. S-(hydroxymethyl)glutathione dehydrogenase Methane metabolism EC:1.1.1.284, no gene assigned. MetaNetX MNXR105463.
- Phosphorylase-limit dextrin (glycogenin-1,6{4[1,4-Glc], 4[1,4-Glc]}) => Glycogenin-G7G1 in the cytosol. Amylo-1,6-glucosidase, 4-alpha-glucanotransferase EC:2.4.1.25, no gene assigned. MetaNetX MNXR105467.
- Glycogenin-G7G1 + H2O => D-Glucose + Glycogen, structure 3 (glycogenin-7[1,4-Glc]) in the cytosol. Amylo-1,6-glucosidase, 4-alpha-glucanotransferase EC:3.2.1.33, no gene assigned. MetaNetX MNXR105468.
- GM1-pool + H2O <=> GM2-pool + D-Galactose in the extracellular space. D-Galactosyl-N-acetyl-D-galactosaminyl-(N-acetylneuraminyl)-D- galactosyl-D-glucosylceramide galactohydrolase EC:3.2.1.23, no gene assigned. MetaNetX MNXR105471.
- Beta-casomorphin + H2O <=> Beta-casomorphin (1-6) + L-Isoleucine in the extracellular space. RE0936, no gene assigned. MetaNetX MNXR103492.
- Neocasomorphin + H2O <=> Neocasomorphin (1-5) + L-Isoleucine in the extracellular space. RE0937, no gene assigned. MetaNetX MNXR103493.
- L-Homoserine => 2-Oxobutanoate + Ammonium in the cytosol. Homoserine deaminase (EC 4.4.1.1), no gene assigned. Rhea 24923, 24926; MetaNetX MNXR100733.
- H2O + Phosphoenolpyruvate => Phosphate + Pyruvate in the cytosol. Phosphoenol pyruvate phosphatase (EC 3.1.3.60), no gene assigned. Rhea 19999, 19998; KEGG R00208; MetaNetX MNXR102525.
- L-Lysine => Peptidyl-L-lysine in the nucleus. Peplys synthesis, no gene assigned. MetaNetX MNXR105298.
- 18 L-Alanine [cytosol] + 15 L-Arginine [cytosol] + 18 L-Asparagine [cytosol] + 18 L-Aspartate [cytosol] + 452 ATP [cytosol] + 11 L-Cysteine [cytosol] + 16 L-Glutamine [cytosol] + 24 L-Glutamate [cytosol] + 32 Glycine [cytosol] + 900 GTP [cytosol] + 901 H2O [cytosol] + 7 L-Histidine [cytosol] + 8 L-Isoleucine [cytosol] + 38 L-Leucine [cytosol] + 28 L-Lysine [cytosol] + 6 L-Methionine [cytosol] + 19 L-Phenylalanine [cytosol] + 34 L-Proline [cytosol] + 58 L-Serine [cytosol] + 34 L-Threonine [cytosol] + 9 L-Tryptophan [cytosol] + 21 L-Tyrosine [cytosol] + 48 L-Valine [cytosol] => ADP [cytosol] + 451 AMP [cytosol] + 900 GDP [cytosol] + 901 H+ [cytosol] + Igg hc [endoplasmic reticulum] + 901 Phosphate [cytosol] + 451 Diphosphate [cytosol]. Igg hc, no gene assigned.
- 12 L-Alanine [cytosol] + 6 L-Arginine [cytosol] + 5 L-Asparagine [cytosol] + 9 L-Aspartate [cytosol] + 214 ATP [cytosol] + 5 L-Cysteine [cytosol] + 13 L-Glutamine [cytosol] + 10 L-Glutamate [cytosol] + 15 Glycine [cytosol] + 424 GTP [cytosol] + 425 H2O [cytosol] + 4 L-Histidine [cytosol] + 8 L-Isoleucine [cytosol] + 22 L-Leucine [cytosol] + 16 L-Lysine [cytosol] + 2 L-Methionine [cytosol] + 13 L-Phenylalanine [cytosol] + 11 L-Proline [cytosol] + 37 L-Serine [cytosol] + 21 L-Threonine [cytosol] + 3 L-Tryptophan [cytosol] + 10 L-Tyrosine [cytosol] + 15 L-Valine [cytosol] => ADP [cytosol] + 213 AMP [cytosol] + 424 GDP [cytosol] + 425 H+ [cytosol] + Igg lc [endoplasmic reticulum] + 425 Phosphate [cytosol] + 213 Diphosphate [cytosol]. Igg lc, no gene assigned.
- Chsterol c + Palmitoyl-CoA (n-C16:0CoA) => Cholesterol-ester-palm + Coenzyme A in the endoplasmic reticulum. EC:2.3.1.26, no gene assigned. MetaNetX MNXR105438.
- Cholesterol-ester-palm + H2O => Chsterol c + H+ + Hexadecanoate (n-C16:0) in the endoplasmic reticulum. EC:3.1.1.13, no gene assigned. MetaNetX MNXR105445.
- Chsterol c + Trans-Hexadec-2-enoyl-CoA => Cholesterol-ester-palmn + Coenzyme A in the endoplasmic reticulum. EC:2.3.1.26, no gene assigned. MetaNetX MNXR105439.
- Cholesterol-ester-palmn + H2O => Chsterol c + H+ + Hexadecenoate (n-C16:1) in the endoplasmic reticulum. EC:3.1.1.13, no gene assigned. MetaNetX MNXR105446.
- Chsterol c + Octadecenoyl-CoA (n-C18:1CoA) => Cholesterol-ester-ol + Coenzyme A in the endoplasmic reticulum. EC:2.3.1.26, no gene assigned. MetaNetX MNXR105440.
- Cholesterol-ester-ol + H2O => Chsterol c + H+ + Octadecenoate (n-C18:1) in the endoplasmic reticulum. EC:3.1.1.13, no gene assigned. MetaNetX MNXR105447.
- Chsterol c + Linoleic coenzyme A => Cholesterol-ester-lin + Coenzyme A in the endoplasmic reticulum. EC:2.3.1.26, no gene assigned. MetaNetX MNXR105441.
- Cholesterol-ester-lin + H2O => Chsterol c + H+ + Linoleic acid (all cis C18:2) n-6 in the endoplasmic reticulum. EC:3.1.1.13, no gene assigned. MetaNetX MNXR105448.
- Chsterol c + Gamma-linolenoyl-CoA => Cholesterol-ester-ala + Coenzyme A in the endoplasmic reticulum. EC:2.3.1.26, no gene assigned. MetaNetX MNXR105442.
- Cholesterol-ester-ala + H2O => Chsterol c + H+ + Alpha-Linolenic acid, C18:3, n-3 in the endoplasmic reticulum. EC:3.1.1.13, no gene assigned. MetaNetX MNXR105449.
- Chsterol c + Gamma-linolenoyl-CoA => Cholesterol-ester-gla + Coenzyme A in the endoplasmic reticulum. EC:2.3.1.26, no gene assigned. MetaNetX MNXR105443.
- Cholesterol-ester-gla + H2O => Chsterol c + H+ + Gamma-linolenic acid in the endoplasmic reticulum. EC:3.1.1.13, no gene assigned. MetaNetX MNXR105450.
- C20:4-CoA + Chsterol c => Cholesterol-ester-arach + Coenzyme A in the endoplasmic reticulum. EC:2.3.1.26, no gene assigned. MetaNetX MNXR105444.
- Cholesterol-ester-arach + H2O => Arachidonic acid + Chsterol c + H+ in the endoplasmic reticulum. EC:3.1.1.13, no gene assigned. MetaNetX MNXR105451.

Genes: Gpx2, Gpx1, Gpx4, Gpx7, Cat, LOC100767563, Cpa3, Mpo, Kl, Txnrd1